CASTOR1-CASTOR2 arginine binding complex
Type: complex
Organism: Homo sapiens
Identifier: SIGNOR-C655
Members: CASTOR2, CASTOR1

Curated causal relations that act on it:
arginine (small molecule) down-regulates the activity of CASTOR1-CASTOR2 arginine binding complex (complex) by binding.
  Evidence (PMID 26972053; Homo sapiens): Here, we show that CASTOR1, a previously uncharacterized protein, interacts with GATOR2 and is required for arginine deprivation to inhibit mTORC1. CASTOR1 homodimerizes and can also heterodimerize with the related protein, CASTOR2. Arginine disrupts the CASTOR1-GATOR2 complex by binding to CASTOR1 with a dissociation constant of ~30 μM, and its arginine-binding capacity is required for arginine to activate mTORC1 in cells. Collectively, these results establish CASTOR1 as an arginine sensor for the mTORC1 pathway.

CASTOR1 (Cytosolic arginine sensor for mTORC1 subunit 1) is a component of CASTOR1-CASTOR2 arginine binding complex (complex).
  Evidence (PMID 26972053; Homo sapiens): Here, we show that CASTOR1, a previously uncharacterized protein, interacts with GATOR2 and is required for arginine deprivation to inhibit mTORC1. CASTOR1 homodimerizes and can also heterodimerize with the related protein, CASTOR2. Arginine disrupts the CASTOR1-GATOR2 complex by binding to CASTOR1 with a dissociation constant of ~30 μM, and its arginine-binding capacity is required for arginine to activate mTORC1 in cells. Collectively, these results establish CASTOR1 as an arginine sensor for the mTORC1 pathway.

CASTOR2 (Cytosolic arginine sensor for mTORC1 subunit 2) is a component of CASTOR1-CASTOR2 arginine binding complex (complex).
  Evidence (PMID 26972053; Homo sapiens): Here, we show that CASTOR1, a previously uncharacterized protein, interacts with GATOR2 and is required for arginine deprivation to inhibit mTORC1. CASTOR1 homodimerizes and can also heterodimerize with the related protein, CASTOR2. Arginine disrupts the CASTOR1-GATOR2 complex by binding to CASTOR1 with a dissociation constant of ~30 μM, and its arginine-binding capacity is required for arginine to activate mTORC1 in cells. Collectively, these results establish CASTOR1 as an arginine sensor for the mTORC1 pathway.